Automatic matches of the figure's words to Homo sapiens gene names (unchecked): SPHK1, IL1B, POSTN, SERPINA3, MYC, MMP9, EGFR, CCL20, AREG, INHBA
Automatic matches of the figure's words to Mus musculus gene names (unchecked): Sphk1, Il1b, Postn, Myc, Mmp9, Egfr, Ccl20, Areg, Inhba

Caption: Literature-based connections among genes in altered modules of head and neck squamous cell carcinoma (HNSCC). HNSCC patients were classified according to pathologic lymph node status (positive or negative) or tumor recurrence (recurrent or non-recurrent tumor) after treatment (surgery with neck dissection followed by radiotherapy). Gene expression was assessed by microarray and functional module analysis was performed. Functional modules were defined according to the following databases: Biocarta], GeneDecks, Gene Ontology, and to the Kyoto Encyclopedia of Genes and Genomes Pathway Database (KEGGPD). A module is considered to be induced or repressed when it contains a fraction of induced or repressed genes that is higher than expected. The p-value of this fraction was calculated using hypergeometric distribution and a false discovery rate of 5% was applied to correct multiple testing. Corrected p-values ranged between 4.1 × 10-20 and 2.1 × 10-2. Filled arrows represent gene connections described in KEGGPD and dotted arrows, connections described elsewhere (see Discussion for references). Pointed arrows represent activation of gene expression or protein activity, and blunt arrows, inhibition.
Paper: Functional microarray analysis suggests repressed cell-cell signaling and cell survival-related modules inhibit progression of head and neck squamous cell carcinoma. Anna EL Coló, et al. BMC Med Genomics. 2011;4:33-33. PMC3095999, F2
Pathway figure: Literature-based connections among genes in altered modules of head and neck squamous cell carcinoma (HNSCC)
